Organism: Rattus norvegicus

Ligands in cell-cell communication lists:
- Cntn2 (Contactin-2): listed by ConnectomeDB2025; PMID 12139915
- L1cam (Neural cell adhesion molecule L1): listed by ConnectomeDB2025; inferred from the human pair; PMID 7595520
- Ncam1 (Neural cell adhesion molecule 1): listed by ConnectomeDB2025; inferred from the human pair; PMID 12139915
- Ptprz1 (Receptor-type tyrosine-protein phosphatase zeta): listed by ConnectomeDB2025; inferred from the human pair; PMID 10103110, 20133774, 21969550, 7628014
- Tnc: listed by ConnectomeDB2025; inferred from the human pair; PMID 10103110
- Tnr (Tenascin-R): listed by ConnectomeDB2025; inferred from the human pair; PMID 16899820

Receptor: Cntn1
Protein name: Contactin-1